Pathway figure: Working Model: HDAC6 maintains primordial follicle dormancy
Paper: HDAC6-dependent deacetylation of NGF dictates its ubiquitination and maintains primordial follicle dormancy. Tuo Zhang, et al. Theranostics. 2024;14(6). PMC11024860, F9
Automatic matches of the figure's words to Homo sapiens gene names (unchecked): TSC2, NGF, BDNF, HDAC6, TF

Caption: Working Model: HDAC6 maintains primordial follicle dormancy. HDAC6 is highly expressed in primordial follicles. HDAC6 forms a protein complex with NGF, BDNF, TGF-β, and TSC2. HADC6 deacetylates NGF, and acetylated NGF is degraded by ubiquitination. Low levels of NGF cannot activate the mTOR signaling pathway, rendering primordial follicles dormant. HDAC6 gradually decreases during the development of primordial to primary follicles. NGF is not modified by deacetylation and cannot be degraded by ubiquitination. The elevated NGF activates the mTOR signaling pathway; thus, primordial follicles are activated to develop into primary follicles
